Relations of Homo sapiens FAM228A in Comparative Toxicogenomics Database, through Pathway Commons

FAM228A is affected by 4,4'-sulfonyldiphenol [PMID 31601247]; aflatoxin B1 [PMID 28458013]; bis(2-ethylhexyl) phthalate [PMID 31163220]; bisphenol A [PMID 31601247]; ethylparaben [PMID 37690743]; naphthoquinone [PMID 23811387].